# AKT1 (AKT serine/threonine kinase 1) (part 2 of 7)

Organism: Homo sapiens
Source: CollecTRI2
Regulator class: candidate transcription cofactor
Content: signed links from curated resources and from text mining of abstracts (ExTRI2); counts in brackets are statements of an increase or a decrease

Activated targets, continued:
- CYFIP2: ExTRI2; PMID 28454373, 30393033
- CYP11A1: ExTRI2 (2 up, 1 down); PMID 32565247, 29167276, 16684834, 33290750
- CYP17A1: ExTRI2 (4 up, 0 down); PMID 37640196, 29167276
- CYP19A1: ExTRI2 (22 up, 2 down); PMID 23340251, 29628021, 24836190, 33881728, 26899323, 26066673, 26059638, 31553790 and 12 more
- CYP1A1 (cytochrome P450 family 1 subfamily A member 1): ExTRI2 (2 up, 0 down); PMID 19961161
- CYP1B1: ExTRI2 (2 up, 1 down); PMID 24631339, 26466350, 20093341
- CYP21A2: ExTRI2; PMID 14670845
- CYP2J2 (cytochrome P450 family 2 subfamily J member 2): ExTRI2; PMID 34162680
- CYP3A4 (cytochrome P450 family 3 subfamily A member 4): ExTRI2 (3 up, 0 down); PMID 37958656, 33495943
- CYP4Z1 (cytochrome P450 family 4 subfamily Z member 1): ExTRI2; PMID 22841774
- CYP51A1: ExTRI2 (2 up, 0 down); PMID 28938463, 30984926
- CYSLTR1: ExTRI2; PMID 33614606
- DAB2: ExTRI2 (2 up, 1 down); PMID 36330072, 25949867, 34476495
- DAPK2: ExTRI2; PMID 21508686, 26047703
- DCT: ExTRI2; PMID 21816215
- DCTN1: ExTRI2; PMID 36869204
- DDAH2: ExTRI2 (2 up, 0 down); PMID 19229883
- DDIT4: ExTRI2 (7 up, 4 down); PMID 17307335, 36883011, 29738771, 21917559, 20237300, 30737086, 36601406, 22150679 and 1 more
- DDR1: ExTRI2 (4 up, 0 down); PMID 26655502, 29486622
- DDR2: ExTRI2 (3 up, 0 down); PMID 34065317, 35904852
- DEFB4A: ExTRI2 (2 up, 0 down); PMID 32988256, 26990648, 29865262, 20634980, 17645739
- DEPTOR: ExTRI2; PMID 33184290
- DES: ExTRI2 (2 up, 1 down); PMID 20109457, 10051597, 25736988, 28245285
- DGKQ: ExTRI2; PMID 34395258
- DHCR24: ExTRI2 (4 up, 0 down); PMID 22405892, 29731895, 25347962, 23123430, 26340949
- DHODH (dihydroorotate dehydrogenase (quinone)): ExTRI2; PMID 35169125
- DICER1: ExTRI2; PMID 36612021
- DIO2: ExTRI2; PMID 26499800
- DIO3: ExTRI2; PMID 26150526
- DISC1 (DISC1 scaffold protein): ExTRI2; PMID 20212127, 22771711
- DIXDC1: ExTRI2; PMID 23667667
- DKK1: ExTRI2 (4 up, 0 down); PMID 30420710, 33172955, 20303298
- DLC1 (DLC1 Rho GTPase activating protein): ExTRI2 (3 up, 1 down); PMID 20600027, 29114068, 34862367, 28983625, 31308216
- DLG4: ExTRI2 (3 up, 0 down); PMID 30660719, 29085600, 28088287, 35575872, 26969072
- DLGAP2: ExTRI2 (2 up, 0 down); PMID 12657692, 15755733
- DLL4: ExTRI2 (8 up, 0 down); PMID 26766040, 21212269, 28695891, 34869643, 31598898, 37000875
- DLX3: ExTRI2 (3 up, 0 down); PMID 22885182
- DLX5: ExTRI2; PMID 21619873
- DMC1 (DNA meiotic recombinase 1): ExTRI2; PMID 31210146
- DMP1: ExTRI2 (4 up, 0 down); PMID 26902421, 21062982, 35028032, 37774945
- DMRT1: ExTRI2; PMID 31213851
- DNA2 (DNA replication helicase/nuclease 2): ExTRI2; PMID 36916001
- DNM1: ExTRI2 (3 up, 0 down); PMID 26139537, 28171750
- DNM1L: ExTRI2 (2 up, 1 down); PMID 34454893, 33152171, 34965411
- DNM2 (dynamin 2): ExTRI2 (2 up, 0 down); PMID 25582828
- DNMT1: ExTRI2 (13 up, 9 down); PMID 21478913, 23423710, 26848521, 31323191, 27405758, 21151116, 36430934, 34162834 and 8 more
- DNMT3A: ExTRI2 (2 up, 3 down); PMID 27405758, 34162834, 33447058, 31897176
- DNMT3B: ExTRI2 (4 up, 0 down); PMID 20506537, 26942697, 34247447, 24001151, 35933082
- DOCK1 (dedicator of cytokinesis 1): ExTRI2; PMID 18505794
- DPEP1: ExTRI2; PMID 31541079
- DRD2: ExTRI2; PMID 22975849, 24203573, 33430188
- DSPP: ExTRI2 (3 up, 1 down); PMID 30952372, 33334200, 37774945
- DTL (denticleless E3 ubiquitin protein ligase adapter): ExTRI2 (2 up, 0 down); PMID 37809049
- DUOX2: ExTRI2; PMID 15308572
- DUSP1: ExTRI2 (6 up, 1 down); PMID 30810770, 24126911, 17698050, 21745187
- DUSP3: ExTRI2; PMID 31653047
- DUSP6: ExTRI2 (4 up, 1 down); PMID 26150526, 24602610, 22100392
- DYNC1I1: ExTRI2; PMID 36869204
- DYRK1B: ExTRI2 (3 up, 0 down); PMID 24590896, 25476896
- DYSF: ExTRI2; PMID 18753145
- E2F1: ExTRI2 (6 up, 2 down); PMID 17383120, 17006541, 29108247, 30631149, 29445134, 14971663, 25323306, 36750558 and 4 more
- E2F2: ExTRI2 (2 up, 0 down); PMID 19784964, 32355519
- E2F3: ExTRI2; PMID 32110093
- E2F4: ExTRI2; PMID 20941752
- E2F7: ExTRI2; PMID 35529988
- EBP: ExTRI2; PMID 28487965
- ECE1: ExTRI2; PMID 16831983
- ECM1: ExTRI2 (2 up, 0 down); PMID 36361730, 26267321
- EDA: ExTRI2 (5 up, 0 down); PMID 24962218, 29729706, 20615404
- EDNRB: ExTRI2 (5 up, 0 down); PMID 27200419, 30663067
- EEF1A1: ExTRI2; PMID 37328464
- EEF1A2: ExTRI2 (2 up, 0 down); PMID 19738051, 17130842
- EEF2 (eukaryotic translation elongation factor 2): ExTRI2 (2 up, 1 down); PMID 22956732, 31353827, 30060827, 17991718
- EEF2K: ExTRI2; PMID 17991718, 21460616
- EFNA3: ExTRI2; PMID 32695810
- EFNB1: ExTRI2; PMID 28489485
- EFS: ExTRI2; PMID 33856720
- EGF: ExTRI2 (3 up, 0 down); PMID 34461940, 35710779, 34500338, 34069970, 34445562, 36221354
- EGFL7: ExTRI2 (2 up, 0 down); PMID 30953521, 30741632
- EGFR: ExTRI2 (46 up, 13 down); PMID 24211838, 30333876, 30445978, 17902169, 27897231, 35907586, 19022848, 21980128 and 69 more
- EGLN3: ExTRI2 (2 up, 0 down); PMID 24477694
- EGOT: ExTRI2; PMID 33789981
- EGR1: ExTRI2 (26 up, 8 down); PMID 33606583, 31931009, 30939252, 18844239, 26084532, 26546817, 25981531, 20590664 and 18 more
- EHMT2: ExTRI2; PMID 31990985
- EIF2A: ExTRI2 (3 up, 1 down); PMID 23922774, 23259068, 35008195, 31907023, 22009178
- EIF3I: ExTRI2 (2 up, 0 down); PMID 25123845
- EIF4B: ExTRI2; PMID 33244935, 38202644
- EIF4E: ExTRI2 (8 up, 0 down); PMID 23760490, 19708031, 21233335, 19633102, 18498165, 19603014, 32981220, 37217473 and 11 more
- EIF4EBP1: ExTRI2 (40 up, 3 down); PMID 15714459, 12511591, 36061025, 24340001, 36230902, 29281211, 17360714, 31531867 and 73 more
- EIF4G1: ExTRI2; PMID 29110225, 31284427
- ELAVL1: ExTRI2 (3 up, 0 down); PMID 18824170, 19014379, 36968077
- ELF5: ExTRI2; PMID 17394208
- ELK1: ExTRI2 (4 up, 3 down); PMID 12944902, 11965537, 38202644, 22085529, 15009099, 21678415
- ELN: ExTRI2 (6 up, 0 down); PMID 17209135, 28833753, 31040291, 30401690
- ELOVL2: ExTRI2; PMID 37920878
- ENG: ExTRI2 (4 up, 2 down); PMID 27155335, 20371567, 20156938, 28959097
- ENO1: ExTRI2; PMID 29497031, 32985258, 23823123
- ENO2: ExTRI2 (3 up, 1 down); PMID 24187831, 20678995, 32398667
- ENOPH1: ExTRI2; PMID 31281503
- ENPP2 (ectonucleotide pyrophosphatase/phosphodiesterase 2): ExTRI2 (2 up, 0 down); PMID 26313906, 22314276
- ENTPD5: ExTRI2 (2 up, 0 down); PMID 22169232, 22123234, 21074248, 25145583
- EOMES: ExTRI2 (2 up, 0 down); PMID 25207963, 23776078, 29396710, 29487385
- EP300: ExTRI2 (5 up, 0 down); PMID 26354606, 16024795, 32445665, 18182168, 19887647, 15224190
- EPAS1: ExTRI2 (5 up, 3 down); PMID 37324455, 27025692, 31148343, 21189286, 23331615, 20574527, 28431975, 27809360 and 2 more
- EPHA2: ExTRI2 (7 up, 1 down); PMID 24458982, 21413766, 36744264, 23772378, 21408136, 32350346, 32922621, 25239188 and 3 more
- EPHA3: ExTRI2; PMID 30528229
- EPHA7: ExTRI2; PMID 37937323
- EPHB1: ExTRI2 (5 up, 0 down); PMID 31301558, 19015044, 27085942, 17065572, 10910095
- EPHB2: ExTRI2; PMID 11535584, 33903122
- EPHB4: ExTRI2; PMID 18340006
- EPHX1: ExTRI2; PMID 11369473
- EPO: ExTRI2 (4 up, 0 down); PMID 23904909, 12482504, 28478514
- EPOR: ExTRI2; PMID 25581532
- EPSTI1 (epithelial stromal interaction 1): ExTRI2; PMID 32826876
- ERBB2: ExTRI2 (13 up, 5 down); PMID 25871401, 29106389, 27897231, 29949674, 22860766, 18174256, 23212450, 33436496 and 12 more
- ERBB3: ExTRI2 (11 up, 8 down); PMID 21215704, 21385943, 36115050, 34465724, 26000702, 20371474, 34168367, 16168102 and 9 more
- ERBB4: ExTRI2; PMID 18973758
- ERCC1: ExTRI2 (5 up, 5 down); PMID 32331534, 31160978, 33164868, 30563166, 30668408, 23299493
- EREG (epiregulin): ExTRI2 (3 up, 0 down); PMID 31801615, 28472347, 15613482
- ERG: ExTRI2; PMID 28430012, 34314419
- ERO1A: ExTRI2; PMID 26987398
- ERRFI1: ExTRI2; PMID 28734040, 12384522
- ESR1: ExTRI2 (37 up, 18 down); PMID 22266866, 18450422, 12687010, 15759010, 11139588, 12970748, 18037997, 15367686 and 42 more
- ESR2: ExTRI2 (5 up, 2 down); PMID 16951146, 26899323, 29163163, 17166829, 26208479, 25535479, 26885609, 20664923
- ESRRB: ExTRI2; PMID 11274386, 37963940
- ESRRG: ExTRI2; PMID 27038254
- ETS1: ExTRI2 (15 up, 0 down); PMID 27870587, 14525946, 29702203, 36928143, 26150526, 21423203, 22270366, 26658897 and 6 more
- ETV4: ExTRI2; PMID 32305558
- EZH2: ExTRI2 (11 up, 4 down); PMID 31026422, 31340157, 26676756, 23116973, 32920200, 22914328, 26632198, 28666321 and 6 more
- EZR: ExTRI2 (3 up, 1 down); PMID 15047866, 24581231, 27267120, 15531580, 26850467, 26933912
- F11R (F11 receptor): ExTRI2 (2 up, 0 down); PMID 25416560
- F2RL1: ExTRI2 (2 up, 0 down); PMID 37484603, 37346322, 29980681
- FABP4: ExTRI2 (3 up, 1 down); PMID 24075747, 30835511, 31237701, 38044947, 29474930
- FABP6: ExTRI2; PMID 35216267
- FABP7: ExTRI2 (2 up, 0 down); PMID 27787894
- FAIM2: ExTRI2 (4 up, 0 down); PMID 20336373, 29315561, 16033886
- FAM135B: ExTRI2; PMID 33340561
- FAM3B: ExTRI2; PMID 20638985
- FANCD2: ExTRI2; PMID 24728800, 23633493
- FANCL: ExTRI2 (2 up, 0 down); PMID 23783032
- FASN: ExTRI2 (42 up, 8 down); PMID 18516290, 30205135, 16007182, 20218616, 16925113, 24866893, 15806173, 26112000 and 35 more
- FBLIM1: ExTRI2; PMID 24959381
- FBLN5: ExTRI2 (6 up, 0 down); PMID 27531748, 21193390, 28251683, 16837650
- FBN1: ExTRI2; PMID 36800836
- FBXO43 (F-box protein 43): ExTRI2; PMID 34933678
- FBXO5: ExTRI2; PMID 27769712
- FCER2: ExTRI2; PMID 25977307
- FCRL5: ExTRI2; PMID 27065451
- FDPS: ExTRI2; PMID 30914801
- FEN1: ExTRI2 (2 up, 0 down); PMID 31467180
- FEZF1: ExTRI2; PMID 33195189
- FGF1: ExTRI2; PMID 10849427, 33865387, 30217564, 26183397
- FGF10: ExTRI2; PMID 24365171
- FGF12: ExTRI2; PMID 35093630
- FGF2: ExTRI2 (20 up, 3 down); PMID 17959932, 28503944, 16148030, 30794828, 30562625, 17942638, 16286479, 27521890 and 12 more
- FGF21: ExTRI2 (11 up, 2 down); PMID 37951850, 18948104, 24468826, 28188284, 28965199, 36909316, 27184848, 20851878 and 4 more
- FGF22: ExTRI2; PMID 24365171
- FGF3: ExTRI2; PMID 37236343
- FGF7: ExTRI2 (4 up, 0 down); PMID 36701359, 32586178, 27110266, 24365171
- FGF9: ExTRI2; PMID 31093967
- FGFBP1: ExTRI2; PMID 32195034
- FGFR1: ExTRI2 (3 up, 1 down); PMID 37496658, 35917517, 22791819, 30854106, 30021600, 35213975
- FGFR2: ExTRI2 (3 up, 0 down); PMID 32960468, 24596211, 34044070, 36509141
- FGFR3: ExTRI2 (3 up, 1 down); PMID 19698046, 36396821, 30115538, 23107319, 36744264, 29463565, 37649725
- FGL2: ExTRI2; PMID 26482204
- FKBP1AP3: ExTRI2 (2 up, 0 down); PMID 37865975
- FLNA: ExTRI2 (2 up, 0 down); PMID 18598695, 25944616
- FLOT2: ExTRI2; PMID 28503944
- FLT1: ExTRI2 (5 up, 2 down); PMID 28350061, 28732797, 16959214, 32326855, 30104711, 19834490, 23918400, 27486270
- FLT4: ExTRI2 (2 up, 0 down); PMID 32326855, 27203545, 16959214, 36922713
- FMNL1: ExTRI2 (2 up, 0 down); PMID 21148482
- FMR1: ExTRI2 (4 up, 1 down); PMID 21314987, 28826600, 22817682
- FN1: ExTRI2 (76 up, 10 down); PMID 14607273, 33618200, 29728125, 20615404, 28974422, 22321604, 16193290, 32059976 and 66 more
- FOS: ExTRI2 (29 up, 6 down); PMID 11965545, 11470779, 31939617, 31125414, 26247679, 31233447, 11958138, 12944902 and 29 more
- FOSB: ExTRI2; PMID 16984917
- FOSL1: ExTRI2 (11 up, 0 down); PMID 12692267, 16490785, 21947281, 32305558, 16148030, 27584795, 27179990, 23027619 and 1 more
- FOSL2: ExTRI2; PMID 23027619, 34938346
- FOXC1: ExTRI2 (4 up, 0 down); PMID 26065367, 25124473, 30423573, 31892566
- FOXD1: ExTRI2; PMID 30792394
- FOXD3: ExTRI2; PMID 36470472, 30377664, 37620425
- FOXG1: ExTRI2 (2 up, 1 down); PMID 30794828, 21228151
- FOXM1: ExTRI2 (20 up, 2 down); PMID 31233189, 24561124, 31270027, 27494877, 26299613, 25869208, 25522167, 20351091 and 20 more
- FOXO6: ExTRI2; PMID 30561038, 34716323, 34082382
- FOXP1: ExTRI2 (2 up, 0 down); PMID 25663935, 37568789
- FOXQ1: ExTRI2; PMID 23010173
- FRS2: ExTRI2; PMID 37264620
- FSCN1: ExTRI2 (4 up, 0 down); PMID 10953005, 29148041, 22956732, 32322668
- FSHB: ExTRI2 (3 up, 0 down); PMID 31034837, 12606325, 29628021, 23449028
- FSHR: ExTRI2 (2 up, 3 down); PMID 34503515, 37992829
- FST: ExTRI2; PMID 26305684
- FSTL1: ExTRI2, SIGNOR (6 up, 0 down); PMID 18718903, 18519848, 20054002, 23419164
- FUT1: ExTRI2; PMID 28706275
- FUT4: ExTRI2; PMID 23959823, 28706275
- FUT8 (fucosyltransferase 8): ExTRI2; PMID 28706275
- G6PD: ExTRI2 (3 up, 0 down); PMID 35597872, 32312982, 38111012, 33855046
- GAB2: ExTRI2; PMID 34726254, 21930791
- GABRG2: ExTRI2 (2 up, 0 down); PMID 27615800
- GALNT3: ExTRI2; PMID 34520102
- GAP43: ExTRI2 (10 up, 0 down); PMID 21822733, 28505619, 29486290, 35098987, 33785099, 24333914, 26565787, 28210955 and 2 more
- GAPDH: ExTRI2; PMID 16885413
- GATA1: ExTRI2 (3 up, 0 down); PMID 24677652, 16204311, 31456644
- GATA2: ExTRI2 (2 up, 1 down); PMID 31504210, 22021428, 21791431
- GATA4: ExTRI2 (6 up, 0 down); PMID 19414636, 19715808, 36279967, 30243083, 15879312, 27216460, 33426760, 33602886
- GBP1: ExTRI2; PMID 36208271
- GBP5: ExTRI2; PMID 36208271
- GCH1: ExTRI2 (2 up, 0 down); PMID 27777063, 21709207
- GCK: ExTRI2 (11 up, 1 down); PMID 19837876, 30941042, 19560332, 28281841, 29960865, 12031952, 14633850, 20061534 and 6 more
- GCLC: ExTRI2 (19 up, 0 down); PMID 17109620, 29792861, 21560358, 21728338, 15169830, 19463904, 31056260, 25028796 and 7 more
- GCLM: ExTRI2 (8 up, 1 down); PMID 35071368, 28423592, 24998495, 31396052, 31186013, 32673631, 36644383
- GDF10: ExTRI2; PMID 27525855
- GDF11: ExTRI2; PMID 36749472
- GDF15: ExTRI2 (10 up, 3 down); PMID 15677629, 11139588, 15377673, 30700740, 37097817, 19384947, 23178381, 28662101 and 3 more
- GDF9: ExTRI2 (2 up, 0 down); PMID 29723864, 25598069
- GDNF: ExTRI2 (13 up, 1 down); PMID 16554484, 17241517, 31669104, 33766751, 23505039, 19925812, 20157392, 31720997 and 6 more
- GFRA1: ExTRI2; PMID 33460759
- GGT1: ExTRI2; PMID 18075840
- GH1: ExTRI2; PMID 27693813
- GINS2 (GINS complex subunit 2): ExTRI2; PMID 35530279
- GIP (gastric inhibitory polypeptide): ExTRI2 (3 up, 1 down); PMID 23208416, 25091498
- GJA1: ExTRI2 (36 up, 15 down); PMID 19285956, 29378301, 26914606, 18668519, 34586354, 19414636, 34896440, 37025987 and 36 more
- GJA3: ExTRI2 (2 up, 0 down); PMID 29507100, 27127181
- GJA5: ExTRI2; PMID 22021330
- GJB2: ExTRI2 (3 up, 0 down); PMID 26203858, 23261389
- GJC1: ExTRI2; PMID 23659290
- GK: ExTRI2; PMID 17317782
- GLI1 (GLI family zinc finger 1): ExTRI2 (12 up, 4 down); PMID 29321573, 26182949, 30669581, 22809693, 30321514, 24394624, 31957872, 28380428 and 15 more
- GLI2: ExTRI2 (3 up, 0 down); PMID 21454528, 26577809, 30600586
- GLMP: ExTRI2; PMID 34158256
- GLO1: ExTRI2; PMID 25569448
- GLP1R: ExTRI2 (2 up, 0 down); PMID 24910901, 35848706
- GLS: ExTRI2 (3 up, 0 down); PMID 28324019, 24122876
- GLS2: ExTRI2; PMID 37479689
- GLUL: ExTRI2 (6 up, 0 down); PMID 15961082, 22820375, 36646159, 34916485, 28952001, 17200418, 37516222, 10497184 and 1 more
- GMCL1: ExTRI2 (2 up, 0 down); PMID 24333105
- GNB1: ExTRI2; PMID 32350346
- GNB2: ExTRI2; PMID 32350346
- GNL3: ExTRI2; PMID 25880415
- GOLM1: ExTRI2 (2 up, 2 down); PMID 36763539, 34536514, 29282077, 29181846
- GOSR1: ExTRI2; PMID 21691299
- GOT2 (glutamic-oxaloacetic transaminase 2): ExTRI2; PMID 27312141
- GPER1: ExTRI2 (4 up, 0 down); PMID 29212519, 34403325, 25744245, 31447779, 32628929, 35096058
- GPLD1: ExTRI2 (3 up, 0 down); PMID 20693286, 10318815, 20021566, 9516439
- GPR107: ExTRI2; PMID 34332074
- GPR34: ExTRI2; PMID 23836308
- GPR35 (G protein-coupled receptor 35): ExTRI2; PMID 30288060
- GPR55: ExTRI2; PMID 34648060
- GPRASP1: ExTRI2; PMID 36042202
- GPRC6A: ExTRI2; PMID 35313683
- GPT2: ExTRI2; PMID 27321283
- GPX2: ExTRI2; PMID 28012535
- GRB10: ExTRI2 (5 up, 1 down); PMID 33329720, 29180273, 25784556, 29110225, 37789274
- GRB2 (growth factor receptor bound protein 2): ExTRI2 (6 up, 0 down); PMID 12149644, 36578822, 28618656, 33603781, 32350346, 36993499, 37421147
- GRIA1: ExTRI2 (2 up, 1 down); PMID 33613259, 24345425, 22243518, 23271319, 33919872, 31721013, 30794430, 26315757 and 1 more
- GRIN2B: ExTRI2 (3 up, 0 down); PMID 35025141
- GRIN2D: ExTRI2; PMID 37982578
- GRIP1: ExTRI2 (2 up, 0 down); PMID 20664923, 16951146
- GRK6: ExTRI2; PMID 37012861
- GRM7: ExTRI2; PMID 23467345
- GRN: ExTRI2 (6 up, 0 down); PMID 31713081, 29039535, 22665040, 22068162
- GSK3A: ExTRI2 (9 up, 9 down); PMID 24722238, 23843462, 24979759, 16923802, 24036604, 16934436, 15371448, 29722156 and 28 more
- GSN: ExTRI2 (3 up, 0 down); PMID 29704198, 10047530, 9482733, 14764529, 27121073
- GSS: ExTRI2 (2 up, 0 down); PMID 35875130, 25028796
- GSTA1: ExTRI2; PMID 30333878
- GSTK1: ExTRI2; PMID 25271104
- GSTM1 (glutathione S-transferase mu 1): ExTRI2; PMID 22964642
- GSTP1: ExTRI2 (4 up, 0 down); PMID 21056613, 25271104, 18082303
- GYS2: ExTRI2 (2 up, 0 down); PMID 26467565, 27580020
- H19: ExTRI2 (2 up, 1 down); PMID 24703882, 25399420, 31737629
- H2AX: ExTRI2; PMID 21317204
- HAGH: ExTRI2; PMID 31428230
- HAGLR (HOXD antisense growth-associated long non-coding RNA): ExTRI2; PMID 25522241
- HAPLN1 (hyaluronan and proteoglycan link protein 1): ExTRI2 (3 up, 0 down); PMID 12586755, 37827456
- HAS2 (hyaluronan synthase 2): ExTRI2 (10 up, 4 down); PMID 28533273, 21551265, 34542891, 24505141, 20332231, 20501660, 25738334, 22383528 and 5 more
- HAVCR2: ExTRI2 (4 up, 1 down); PMID 27511728, 28197389, 31827396
- HBEGF: ExTRI2 (5 up, 0 down); PMID 32322668, 31648182, 27086487, 26919663, 28662101, 11296226
- HCFC1R1: ExTRI2; PMID 24488098
- HCN4: ExTRI2; PMID 33210868
- HCRT (hypocretin neuropeptide precursor): ExTRI2; PMID 24382962
- HCRTR1: ExTRI2; PMID 24382962
- HDAC1: ExTRI2 (3 up, 2 down); PMID 27626482, 35148729, 36774842, 33221374
- HDAC3: ExTRI2 (3 up, 1 down); PMID 29665367, 25190803
- HDAC6: ExTRI2 (5 up, 0 down); PMID 32412720, 28987947, 21044318, 33547375
- HDAC9: ExTRI2 (2 up, 0 down); PMID 32702412, 31197106
- HDGF: ExTRI2; PMID 34273665
- HES1: ExTRI2 (6 up, 0 down); PMID 26117016, 20147383, 23832679, 21920521, 29556333, 27753144, 37205094
- HEY1: ExTRI2; PMID 23832679
- HEY2: ExTRI2; PMID 23832679
- HGF: ExTRI2 (13 up, 2 down); PMID 32320127, 24797571, 35710779, 21292498, 30266653, 21148681, 24493202, 24939420 and 5 more
- HIF1A: ExTRI2 (326 up, 40 down); PMID 20193759, 24375547, 21243487, 25348671, 34903711, 18240292, 18288940, 30548344 and 335 more
- HIF3A: ExTRI2 (2 up, 0 down); PMID 38020884, 35132534
- HK1: ExTRI2 (5 up, 0 down); PMID 28025803, 11390360, 27856430, 30871777, 37527178, 27703002, 19673671
- HK2: ExTRI2 (44 up, 6 down); PMID 36113339, 29384225, 34791822, 28532652, 34585393, 35525345, 33500659, 29886375 and 46 more
- HLA-E: ExTRI2; PMID 36706761
- HLA-G: ExTRI2; PMID 25649687
- HMGA1 (high mobility group AT-hook 1): ExTRI2 (4 up, 0 down); PMID 31043793, 29634420, 18473350, 25409711, 30776481
- HMGA2: ExTRI2; PMID 30860979, 34150043, 33986248
- HMGB1: ExTRI2 (19 up, 6 down); PMID 27821807, 26334381, 29475002, 27744432, 31853618, 35079445, 27616297, 37634840 and 11 more
- HMMR: ExTRI2 (3 up, 0 down); PMID 20332231, 36750558, 31792079
- HMOX1: ExTRI2 (386 up, 10 down); PMID 27185786, 25268719, 15581622, 27582105, 24853984, 29792861, 26075390, 21620964 and 277 more
- HMOX2: ExTRI2; PMID 18691077
- HNRNPA1: ExTRI2; PMID 29229447, 28600288
- HNRNPF: ExTRI2; PMID 33391425
- HOTAIR: ExTRI2 (4 up, 0 down); PMID 25613518, 28615347, 24999034, 34130594, 27388461, 28352764
- HOXA13: ExTRI2; PMID 34075028
- HOXB4: ExTRI2; PMID 24143385
- HOXB5: ExTRI2; PMID 33897880
- HOXC10: ExTRI2 (2 up, 0 down); PMID 37733108, 35730500
- HOXD8: ExTRI2; PMID 38130932
- HOXD9 (homeobox D9): ExTRI2; PMID 36262353
- HPGDS: ExTRI2; PMID 21056613, 22417554, 36644383
- HPSE: ExTRI2 (7 up, 0 down); PMID 25727320, 21600934, 32132875, 34220326
- HRH1: ExTRI2; PMID 36688618
- HSD3B1: ExTRI2 (3 up, 0 down); PMID 36362361, 32565247, 33290750
- HSF1: ExTRI2 (13 up, 0 down); PMID 23065523, 33177089, 29088759, 31044428, 35080342, 24469056, 23538444, 29541415 and 2 more
- HSP90AA1 (heat shock protein 90 alpha family class A member 1): ExTRI2 (6 up, 1 down); PMID 27379204, 37214397, 32100243, 33988813, 18682551, 30541828, 22555844, 36705056 and 4 more
- HSP90AB1: ExTRI2 (2 up, 0 down); PMID 12905631, 35368874, 37531204, 16823971
- HSP90B1 (heat shock protein 90 beta family member 1): ExTRI2 (2 up, 0 down); PMID 26891914, 34231342, 36264549, 16823971
- HSPA1A: ExTRI2 (10 up, 0 down); PMID 16873703, 16644687, 23007622, 19008310, 21952935
- HSPA1B (heat shock protein family A (Hsp70) member 1B): ExTRI2 (12 up, 0 down); PMID 33155238, 19765194, 34345290, 16306409, 32236591, 26772627, 31963688, 29178967 and 5 more
- HSPA4: ExTRI2 (24 up, 4 down); PMID 27278081, 21295016, 21429295, 15784720, 16627469, 23706027, 30864724, 23043959 and 14 more
- HSPA5: ExTRI2 (21 up, 5 down); PMID 26225471, 32805346, 23280503, 27486760, 19766678, 34935899, 22422508, 26891914 and 13 more
- HSPA8: ExTRI2; PMID 22956732
- HSPB1: ExTRI2 (11 up, 1 down); PMID 17439945, 21295016, 20883768, 30864724, 19513538, 26739047, 32493823, 16790501 and 7 more
- HSPB2: ExTRI2 (12 up, 2 down); PMID 16514645, 19578793, 23538444, 24618684, 34638339, 22185084, 22982087, 15896702
- HSPG2: ExTRI2; PMID 19531496
- HULC: ExTRI2; PMID 30176223
- HUNK: ExTRI2 (2 up, 0 down); PMID 23520049, 36551828, 28189783
- IARS1: ExTRI2; PMID 25889508
- IBSP: ExTRI2; PMID 23707969
- ICAM1: ExTRI2 (92 up, 12 down); PMID 36174269, 17299794, 24714064, 17412896, 18446055, 24506791, 33370582, 32337534 and 76 more
- ICAM3: ExTRI2; PMID 29477378
- ICAM5: ExTRI2; PMID 36428630
- ID1: ExTRI2 (9 up, 0 down); PMID 30090333, 23701823, 19415678, 20796276, 36041715, 29458046, 23723304, 38183094
- ID2: ExTRI2 (3 up, 0 down); PMID 24857423, 20849614, 23333577
- ID3: ExTRI2 (4 up, 1 down); PMID 21975932, 26135667, 31114245, 35599595
- IDE (insulin degrading enzyme): ExTRI2; PMID 28743230, 30799178
- IDO1: ExTRI2 (7 up, 1 down); PMID 19693771, 27082119, 30275755, 24415757, 31637003, 27118139, 35752438
- IFI44: ExTRI2; PMID 26747779, 23900529
- IFIT1B: ExTRI2; PMID 32033247
- IFITM3: ExTRI2; PMID 36928361
- IFNA1: ExTRI2 (2 up, 0 down); PMID 22606294, 20231379
- IFNA17: ExTRI2 (2 up, 0 down); PMID 37142586
- IFNB1: ExTRI2 (11 up, 2 down); PMID 22904301, 28883758, 21106850, 30662304, 29242168, 26708990, 32033247, 22208359
- IFNG: ExTRI2 (19 up, 3 down); PMID 10864872, 24165986, 11135576, 27053161, 20229527, 35933082, 27016606, 17521731 and 11 more
- IGF1: ExTRI2 (22 up, 2 down); PMID 22768110, 33164579, 21159855, 23022575, 36450891, 32793225, 23054195, 37214397 and 24 more
- IGF1R (insulin like growth factor 1 receptor): ExTRI2 (15 up, 12 down); PMID 21616916, 11212254, 21215704, 31771180, 23972545, 23844554, 23724047, 33116033 and 28 more
- IGF2: ExTRI2 (12 up, 1 down); PMID 26066673, 22768110, 23054195, 29331388, 37206078, 34593874, 29348399, 36109503 and 4 more
- IGF2BP2: ExTRI2 (2 up, 0 down); PMID 29790226, 31852504
- IGFBP1: ExTRI2 (4 up, 4 down); PMID 9497382, 22072736, 11124266, 33047116, 27696687, 16917544, 11570877, 30374127
- IGFBP2: ExTRI2 (3 up, 0 down); PMID 17289850, 17372210, 20370577, 26914517, 25900365, 24352760, 30272281, 30143629
- IGFBP3: ExTRI2 (6 up, 3 down); PMID 27563882, 19036873, 24942865, 12839945, 15809062, 31951594, 23392098
- IGKV1-27: ExTRI2 (2 up, 0 down); PMID 21618526
- IHH: ExTRI2; PMID 25435423
- IKBKB: ExTRI2 (6 up, 2 down); PMID 15021910, 15856005, 11976320, 11410591, 28192748, 11337492
- IL10: ExTRI2 (67 up, 5 down); PMID 19175796, 36603482, 31921181, 29636858, 26883107, 12847238, 19509285, 38032450 and 51 more
- IL11: ExTRI2 (2 up, 0 down); PMID 31554782
- IL13: ExTRI2 (6 up, 0 down); PMID 23564227, 31299858, 21074454, 37357549, 20189822
- IL15: ExTRI2 (3 up, 0 down); PMID 21769475, 28746918
- IL16: ExTRI2; PMID 15322222
- IL17A: ExTRI2 (15 up, 2 down); PMID 31768762, 34840589, 15642134, 33082827, 17161467, 34721375, 37652923, 27851983 and 7 more
- IL17C: ExTRI2; PMID 25492478
- IL17D: ExTRI2; PMID 34363021
- IL17F: ExTRI2; PMID 21859896
- IL18: ExTRI2 (7 up, 1 down); PMID 15178407, 27082857, 20538003, 36497194, 36816288, 33087357
- IL1A: ExTRI2 (9 up, 2 down); PMID 34203721, 25237386, 32201525, 30286793, 25598661, 17612514, 19940940, 29551335 and 2 more
- IL1B: ExTRI2 (53 up, 15 down); PMID 28811129, 34631216, 20560877, 23383347, 32929041, 30286793, 32201525, 28083517 and 53 more
